Caption: Visualization of pathway maps of significantly different elements and phenolic metabolites in S. salsa community. Blue circle, highly expressed in S. salsa, purple circle, highly expressed in A. patents, red circle, highly expressed in P. sibiricum. The green circle, yellow circle, and black circle represent leaf, stem and root, respectively.
Paper: Ionomic and Metabolomic Analyses Reveal Different Response Mechanisms to Saline–Alkali Stress Between Suaeda salsa Community and Puccinellia tenuiflora Community. Qi Chen, et al. Front Plant Sci. 2021;12:774284. PMC8670416, F6
Pathway figure: Ionomic and Metabolomic Analyses Reveal Different Response Mechanisms to Saline–Alkali Stress Between Suaeda salsa Community and Puccinellia tenuiflora Community
